citronellol
Zeleboria, Comparative Toxicogenomics Database, MeSH C007078

Effects on cell and tissue processes:
- [citronellol co-treated with Acetophenones analog] results in increased male mating behavior (PMID 28625782)
